Regulon: XylR regulon
Species: Brucella melitensis 16M
Database: RegPrecise 3
Biological process: Xylose utilization
Effector: Xylose
Regulator family: LacI
Regulator locus tag: BMEI1385
Regulog: XylR - Rhizobiales
Regulator type: Transcription factor
Regulation mode: repressor
Size: 11 genes in 3 operons
Method: comparative genomics reconstruction; positions are relative to the first gene's start codon

Regulated operons:
Operon xylF2-xylG2-xylH2
  Site: AATGAGGTACGTAAATCAAA at -320 (score 6.3)
  xylF2 (BMEII0146): Xylose ABC transporter, periplasmic xylose-binding protein XylF
  xylG2 (BMEII0145): Xylose ABC transporter, ATP-binding protein XylG
  xylH2 (BMEII0144): Xylose ABC transporter, permease protein XylH
Operon BMEI1392-Atu3199-BMEI1390-Atu3235-Atu4375
  Site: TTTGCTTTACGTACCTCAAC at -102 (score 6)
  BMEI1392: ABC transporter, nucleotide binding/ATPase protein (ribose)
  Atu3199 (BMEI1391): ABC transporter, membrane spanning protein
  BMEI1390: ABC transporter, substrate binding protein
  Atu3235 (BMEI1389): Sugar phosphate isomerases/epimerases
  Atu4375 (BMEI1388): Oxidoreductase, Gfo/Idh/MocA family
Operon xylR-xylB-xylA
  Site: TTTGATTTACGTACCTCATT at -52 (score 6.3)
  xylR (BMEI1385): Transcriptional regulator for xylose utilization, LacI family
  xylB (BMEI1386): Xylulose kinase (EC 2.7.1.17)
  xylA (BMEI1387): Xylose isomerase (EC 5.3.1.5)
